Pathway figure: miR-301 regulates the SIRT1/SOX2 pathway via CPEB1 in the breast cancer progression
Paper: miR-301 regulates the SIRT1/SOX2 pathway via CPEB1 in the breast cancer progression. Yanjing Jia, et al. Mol Ther Oncolytics. 2021 Sep 24;22:13-26. PMC8313741, F8
Automatic matches of the figure's words to Homo sapiens gene names (unchecked): CPEB1, SIRT1, SOX2

Caption: Schematic map of miR-301 in breast cancermiR-301 overexpression accelerates the progression of breast cancer through the CPEB1/SIRT1/SOX2 axis
